CTSD: innate immunity interactions
Curated in InnateDB. Organism: Homo sapiens.

- Cleavage reaction involving CCL3 and CTSD (protein cleavage; CTSD as enzyme, CCL3 as enzyme target). cleavage assay, PMID 12651610
- Cleavage reaction involving CCL4 and CTSD (protein cleavage; CTSD as enzyme, CCL4 as enzyme target). cleavage assay, PMID 12651610
- Cleavage reaction involving CTSD and CCL20 (cleavage; CTSD as enzyme, CCL20 as enzyme target). protease assay, PMID 16709808
- Cleavage reaction involving CTSD and CCL20 (protein cleavage; CTSD as enzyme, CCL20 as enzyme target). protease assay, PMID 16709808
- Cleavage reaction involving CTSD and CCL21 (protein cleavage; CTSD as enzyme, CCL21 as enzyme target). cleavage assay, PMID 12651610
- ELANE interacts with CTSD (physical association). two hybrid, PMID 19506020